asparagine degradation I

Organism: Homo sapiens
Source: HumanCyc (Pathway Commons 12) ASPARAGINE-DEG1-PWY

Steps:

1. L-asparagine + H2O → ammonia + L-aspartate + H+
H2O + asn → ammonia + asp + H+
Takes place in: cytosol
Enzyme or catalyst: Platelet-activating factor acetylhydrolase (ASPG) | L-asparaginase (ASRGL1) (EC 3.5.1.1)

Genes (2): ASPG, ASRGL1